MNXR172710: L-iditol 2-dehydrogenase

Reaction: NADH + Unknown = 6-deoxy-6-nitro-D-Iditol + NAD(+)
Not balanced or not checked.
EC numbers: 1.1.1.14 (L-iditol 2-dehydrogenase)

The same reaction in each source database:
- SABIO-RK 14903: NAD+ + 6-deoxy-6-nitro-D-Iditol = Unknown + NADH + H+
